MRPL49: innate immunity interactions
Curated in InnateDB. Organism: Homo sapiens.

- APP physically associates with MRPL49 (physical association). protein array, PMID 21832049